Pathway: L-lysine biosynthesis via DAP pathway
Organism: Leptospira borgpetersenii serovar Hardjo-bovis (strain L550)

Class: Amino-acid biosynthesis

Sub-pathway: (S)-tetrahydrodipicolinate from L-aspartate
Step 3 of 4: 4-hydroxy-tetrahydrodipicolinate synthase, gene dapA (LBL_0911), UniProt Q053P3, EC 4.3.3.7
  L-aspartate 4-semialdehyde + pyruvate = (2S,4S)-4-hydroxy-2,3,4,5-tetrahydrodipicolinate + H2O + H(+) [RHEA:34171]
  Location: Cytoplasm
  Evidence for the pathway: by sequence model
Step 4 of 4: 4-hydroxy-tetrahydrodipicolinate reductase, gene dapB (LBL_0912), UniProt Q053P2, EC 1.17.1.8
  (S)-2,3,4,5-tetrahydrodipicolinate + NAD(+) + H2O = (2S,4S)-4-hydroxy-2,3,4,5-tetrahydrodipicolinate + NADH + H(+) [RHEA:35323]
  (S)-2,3,4,5-tetrahydrodipicolinate + NADP(+) + H2O = (2S,4S)-4-hydroxy-2,3,4,5-tetrahydrodipicolinate + NADPH + H(+) [RHEA:35331]
  Location: Cytoplasm
  Evidence for the pathway: by sequence model

Sub-pathway: LL-2,6-diaminopimelate from (S)-tetrahydrodipicolinate (aminotransferase route)
Step 1 of 1: LL-diaminopimelate aminotransferase, gene dapL (LBL_2347), UniProt Q04YV8, EC 2.6.1.83
  (2S,6S)-2,6-diaminopimelate + 2-oxoglutarate = (S)-2,3,4,5-tetrahydrodipicolinate + L-glutamate + H2O + H(+) [RHEA:23988]
  Cofactors: pyridoxal 5'-phosphate
  Evidence for the pathway: by sequence model

Sub-pathway: DL-2,6-diaminopimelate from LL-2,6-diaminopimelate
Step 1 of 1: Diaminopimelate epimerase, gene dapF (LBL_3025), UniProt Q04X60, EC 5.1.1.7
  (2S,6S)-2,6-diaminopimelate = meso-2,6-diaminopimelate [RHEA:15393]
  Location: Cytoplasm
  Function: Catalyzes the stereoinversion of LL-2,6-diaminopimelate (L,L-DAP) to meso-diaminopimelate (meso-DAP), a precursor of L-lysine and an essential component of the bacterial peptidoglycan.
  Evidence for the pathway: by sequence model
